reduced dimerization, ARNT/HIF1-alpha leads to reduced production, VEGF
Key event relationship 974, AOP-Wiki
Upstream event: reduced dimerization, ARNT/HIF1-alpha
Downstream event: reduced production, VEGF

Taxa (evidence): chicken (high), mouse (high)
Life stages: Embryo (high), During development and at adulthood (high)
Sex: Unspecific (high)

Part of:
- Aryl hydrocarbon receptor activation leading to early life stage mortality, via reduced VEGF (AOP 150)
- AhR activation leading to preeclampsia (AOP 151)

Description:
Dimerization between AHR nuclear translocator (ARNT) and hypoxia inducible factor 1 alpha (HIF-1α) forms a transcription factor complex (HIF-1) that binds to hypoxia response enhancer sequences on DNA to activate the expression of angiogenic factors including vascular endothelial growth factor (VEGF) (Fong 2009). The HIF-1 complex binds to the VEGF gene promoter, then recruits additional transcriptional factors such as P-CREB and P-STAT3, to the promoter and initiates VEGF transcription (Ahluwalia and Tarnawski 2012). In the absence of HIF-1, VEGF expression and secretion is diminished.

Biological plausibility:
The transcriptional control of VEGF by HIF-1 is well understood (Ahluwalia and Tarnawski 2012; Fong 2009)

Empirical evidence:
Include consideration of temporal concordance here
- In chick embryo development, the oxygen gradient within myocardium induces VEGF mRNA in cardiac myocytes (Cheung 1997).
- ARNT- and HIF-1α- null mice cannot survive gestation due to defects in vasculature development (Iyer et al. 1998; Maltepe et al. 1997)
- Hypoxia increased VEGF expression in AHR+/+ aortic endothelial cells (MAECs) but not in AHR-/- MAECs, suggesting that HIF-1α modulates endothelial VEGF expression in an AHR-dependent manner (Roman et al. 2009)
- HIF-1α protein degradation by 2-methoxyestradio blocked hypoxia induced VEGF expression in AHR+/+ but not AHR-/- MAECs (Roman et al. 2009)
- Exogenous hypoxia significantly increased cardiac VEGF-A mRNA expression and expanded its spatial expression in the myocardium of developing chicks; in contrast, AHR activation (which competes with HIF1α for ARNT) tended to limit the spatial expression of VEGF-A to ventricular trabeculae (Ivnitski-Steele et al. 2004)
- AHR activation reduced myocardial VEGF-A expression in chick embryos and reduced explant VEGF-A secretion (Ivnitski-Steele et al. 2005)

Uncertainties and inconsistencies:
- ARNT knock-out in mice (effectively null for HIF-1) show disrupted angiogenesis and reduced VEGF expression (Maltepe et al. 1997); however, HIF-1α null mice (also effectively null for HIF-1) show disrupted angiogenesis with a slight increase in VEGF expression (Compernolle et al. 2003). This may indicate that alternate, compensatory mechanisms for transcriptional regulation of VEGF exist, which are HIF-1α-independent but ARNT dependent.
- There is also the potential for HIF-1-independent regulation of VEGF, as illustrated in an ARNT-deficient mutant cell line (Hepa1 C4) in which VEGF expression was only partially abrogated (Gassmann et al. 1997).
- It has been reported that the AHR/ARNT heterodimer binds to estrogen response elements, with mediation of the estrogen receptor (ER), and activates transcription of VEGF-A (Ohtake et al. 2003). The potential involvement of AHR in opposing regulatory cascades (directly inducing VEGF through ER and indirectly suppressing it by ARNT sequestration) also helps explain conflicting results found in the literature.

Quantitative understanding:
Although the mechanism of control is well understood, a quantitative relationship has not yet been described.

Taxonomic applicability:
Transcriptional regulation of VEGF by the HIF-1 complex has been demonstrated in chicken embryos (Cheung 1997; Ivnitski-Steele et al. 2004), Baltic salmon (Vuori et al. 2004), mice (Maltepe et al. 1997) and rats (Levy et al.1995). This KER is likely applicable in general to birds, fish and mammals based on the conserved nature of the VEGF gene (Masabumi Shibuya 2002).

References:
1. Ahluwalia, A., and Tarnawski, A. S. (2012). Critical role of hypoxia sensor--HIF-1alpha in VEGF gene activation. Implications for angiogenesis and tissue injury healing. Curr. Med. Chem 19(1), 90-97.
2. Cheung, C. Y. (1997). Vascular endothelial growth factor: possible role in fetal development and placental function. J Soc. Gynecol. Investig. 4(4), 169-177.
3. Fong, G. H. (2009). Regulation of angiogenesis by oxygen sensing mechanisms. J Mol. Med. (Berl) 87(6), 549-560.
4. Ivnitski-Steele, I. D., Friggens, M., Chavez, M., and Walker, M. K. (2005). 2,3,7,8-tetrachlorodibenzo-p-dioxin (TCDD) inhibition of coronary vasculogenesis is mediated, in part, by reduced responsiveness to endogenous angiogenic stimuli, including vascular endothelial growth factor A (VEGF-A). Birth Defects Res. A Clin Mol. Teratol. 73(6), 440-446.
5. Ivnitski-Steele, I. D., Sanchez, A., and Walker, M. K. (2004). 2,3,7,8-tetrachlorodibenzo-p-dioxin reduces myocardial hypoxia and vascular endothelial growth factor expression during chick embryo development. Birth Defects Res. A Clin. Mol. Teratol. 70(2), 51-58.
6. Iyer, N. V., Kotch, L. E., Agani, F., Leung, S. W., Laughner, E., Wenger, R. H., Gassmann, M., Gearhart, J. D., Lawler, A. M., Yu, A. Y., and Semenza, G. L. (1998). Cellular and developmental control of O2 homeostasis by hypoxia-inducible factor 1 alpha. Genes Dev. 12(2), 149-162.
7. Maltepe, E., Schmidt, J. V., Baunoch, D., Bradfield, C. A., and Simon, M. C. (1997). Abnormal angiogenesis and responses to glucose and oxygen deprivation in mice lacking the protein ARNT. Nature 386(6623), 403-407.
8. Roman, A. C., Carvajal-Gonzalez, J. M., Rico-Leo, E. M., and Fernandez-Salguero, P. M. (2009). Dioxin receptor deficiency impairs angiogenesis by a mechanism involving VEGF-A depletion in the endothelium and transforming growth factor-beta overexpression in the stroma. J Biol. Chem 284(37), 25135-25148.
9. Vuori, K.A.M., Soitamo, A., Vuorinen, P.J., and Nikinmaa, M. (2004) Baltic salmon (Salmo salar) yolk-sac fry mortality is associated with disturbances in the function of hypoxia-inducible transcription factor (HIF-1α) and consecutive gene expression. Aquatic Toxicology 68: 301–313
10. Maltepe, E., Achmidt, J.V., Baunoch, D, Bradfield, C.A., ad Simon, M.C. (1997) Abnormal angiogenesis and responses to glucose and oxygen deprivation in mice lacking the protein ARNT. Nature 386 (6623). p.403 - 407.
11. Levy, A. P., Levy, N. S., Wegner, S., and Goldberg, M. A. (1995). Transcriptional regulation of the rat vascular endothelial growth factor gene by hypoxia. J. Biol. Chem. 270(22), 13333-13340.
12. Compernolle, V., Brusselmans, K., Franco, D., Moorman, A., Dewerchin, M., Collen, D., and Carmeliet, P. (2003). Cardia bifida, defective heart development and abnormal neural crest migration in embryos lacking hypoxia-inducible factor-1alpha. Cardiovasc. Res. 60(3), 569-579.
13. Gassmann, M., Kvietikova, I., Rolfs, A., and Wenger, R. H. (1997). Oxygen- and dioxin-regulated gene expression in mouse hepatoma cells. Kidney Int. 51(2), 567-574.
14. Ohtake, F., Takeyama, K., Matsumoto, T., Kitagawa, H., Yamamoto, Y., Nohara, K., Tohyama, C., Krust, A., Mimura, J., Chambon, P., Yanagisawa, J., Fujii-Kuriyama, Y., and Kato, S. (2003). Modulation of oestrogen receptor signalling by association with the activated dioxin receptor. Nature 423(6939), 545-550.
15. Masabumi Shibuya (2002) Vascular Endothelial Growth Factor Receptor Family Genes: When Did the Three Genes Phylogenetically Segregate? Biol. Chem., 383: 1573 – 1579